CYP3A4 (Homo sapiens): relations recorded in PathBank
These relations were computed from reaction records, so a cited paper may support only one of the underlying steps.

CYP3A4 catalyses a step that precedes the step catalysed by MPO [PMID 10994872, 21402134, 25061110, 25451576, 27485346, 31102647 and 2 more].